Organism: Bartonella bacilliformis (strain ATCC 35685 / KC583 / Herrer 020/F12,63)

Sub-pathway: heme O from protoheme
Step 1 of 1: Protoheme IX farnesyltransferase, gene ctaB (BARBAKC583_0405), UniProt A1URX1, EC 2.5.1.141
  heme b + (2E,6E)-farnesyl diphosphate + H2O = Fe(II)-heme o + diphosphate [RHEA:28070]
  Location: Cell inner membrane; Multi-pass membrane protein
  Function: Converts heme B (protoheme IX) to heme O by substitution of the vinyl group on carbon 2 of heme B porphyrin ring with a hydroxyethyl farnesyl side group.
  Evidence for the pathway: by sequence model

Pathway: heme O biosynthesis (porphyrin-containing compound metabolism) in Bartonella bacilliformis (strain ATCC 35685 / KC583 / Herrer 020/F12,63).
